Rabies
KEGG disease H00377
Category: Viral infectious disease

Rabies is a typical zoonotic disease caused by rabies virus that belongs to the genus Lyssavirus, within the family Rhabdoviridae and the order Mononegavirales of -ssRNA viruses. Dogs are the major vectors. Rabies affects the central nervous system and causes fatal encephalomyelitis.

[Pathogens]
* Rabies virus (RABV)

[Drugs]
* Rabies vaccine

[Classification]
* Human diseases in ICD-11 classification > 01 Certain infectious or parasitic diseases > Viral infections of the central nervous system > 1C82  Rabies
* Genome-based classification of infectious diseases > Viral infections > Infections caused by -ssRNA viruses
* Infectious diseases by law in Japan [br08406.html]
* Specified pathogens by law in Japan [br08416.html]

[Comment]
* Preexposure vaccination with modern cell culture vaccine is recommended for people at high risk of exposure. Postexposure prophylaxis consists of wound cleansing and immunization with modern cell culture vaccine, together with administration of rabies immune globulin. There is no certain cure for rabies except supportive care.

[Cross-references]
* ICD-11: 1C82
* MeSH: D011818
* MedlinePlus: 001334

[References]
* Yousaf MZ et al. Rabies molecular virology, diagnosis, prevention and treatment. Virol J 9:50 (2012) doi:10.1186/1743-422X-9-50
* Takayama N. Rabies: a preventable but incurable disease. J Infect Chemother 14:8-14 (2008) doi:10.1007/s10156-007-0573-0
* Leung AK et al. Rabies: epidemiology, pathogenesis, and prophylaxis. Adv Ther 24:1340-7 (2007) doi:10.1007/BF02877781
